Organism: Homo sapiens
EC: 2.7.11.25
Location: Cytoplasm; perinuclear region
General function: Involved in protein serine/threonine kinase activity
Specific function: Component of a protein kinase signal transduction cascade. Activates the CSBP2, P38 and JNK MAPK pathways, but not the ERK pathway. Specifically phosphorylates and activates MAP2K4 and MAP2K6
Domains: Pkinase (PF00069)

Pathways
Intracellular Signalling Through Adenosine Receptor A2a and Adenosine (SMP00320); Intracellular Signalling Through Adenosine Receptor A2b and Adenosine (SMP00321)

Associated metabolites
Magnesium; Adenosine triphosphate; ADP

Gene Ontology
Function: protein kinase activity; protein serine/threonine kinase activity; binding; catalytic activity; transferase activity; transferase activity, transferring phosphorus-containing groups; kinase activity; nucleoside binding; purine nucleoside binding; adenyl nucleotide binding; adenyl ribonucleotide binding; atp binding
Process: protein amino acid phosphorylation; metabolic process; cellular metabolic process; phosphorus metabolic process; phosphate metabolic process; phosphorylation

References
PMID 14574404, PMID 19690332, PMID 19369195, PMID 19413330, PMID 17344846, PMID 9039502, PMID 15262978, PMID 9305639, PMID 12052864, PMID 16157600

Protein: Mitogen-activated protein kinase kinase kinase 4 (gene MAP3K4, UniProt Q9Y6R4, HMDBP01445, locus 6q26); also called MAP three kinase 1, MAPK/ERK kinase kinase 4, MEK kinase 4, MEKK 4